Organism: Homo sapiens

Regulation collected from pathway and interaction resources:
1. NR1H2 (Oxysterols receptor LXR-beta) represses transcription of [this gene product] [TFactS; PMID 19041763]
2. NR1H3 (Oxysterols receptor LXR-alpha) represses transcription of [this gene product] [TFactS; PMID 19041763]

Intercellular roles and location: ecm, intracellular, ligand, secreted, transmembrane, transmembrane predicted

Target: ENHO
Identifier: Q6UWT2
Protein name: Adropin